Mapk8ip2: innate immunity interactions
Curated in InnateDB. Organism: Mus musculus.

Complex of 291 interactors (physical association; G3bp1 rna, Mug1 rna, Sepsecs rna, Kif24 rna, Rtn3 rna, Tmem210 rna, Bpifb5 rna, Bcas1 rna, Mamld1 rna, 4933411K16Rik rna, Mfge8 rna, Tead3 rna, Cope rna, P4htm rna, Dnttip1 rna, Rab11fip2 rna, Dnajc10 rna, Src rna, Fbxo28 rna, Fstl4 rna, Mrpl15 rna, Zc3h10 rna, Mob3b rna, Mt4 rna, Bdkrb1 rna, Hmox1 rna, 6030452D12Rik rna, Ubr3 rna, Ikbke rna, Ctnna1 rna, Dcaf7 rna, Kndc1 rna, Camk1g rna, Dcaf5 rna, Hira rna, Ranbp2 rna, Kpnb1 rna, Mink1 rna, BC025446 rna, 1700019G17Rik rna, Ddx17 rna, Taar9 rna, Pgf rna, Mapk8ip2 rna, Rps2 rna, Slc25a4 rna, Chid1 rna, Slc25a1 rna, Pycrl rna, Tmprss3 rna, Gm6460 rna, Draxin rna, Tnxb rna, Fus rna, Rangap1 rna, Stk17b rna, Gtpbp6 rna, Fgfr4 rna, Miox rna, 2310061C15Rik rna, Tnrc6c rna, Nlrc5 rna, Epn1 rna, Dlst rna, Neu1 rna, Asb13 rna, Rere rna, Luc7l2 rna, Srsf1 rna, Ccnc rna, Ebf4 rna, Chd4 rna, Mknk2 rna, Hadh rna, Scarf2 rna, 2310036O22Rik rna, Acsf2 rna, Cxcr4 rna, Ddi2 rna, Mtch2 rna, Zfp692 rna, Ifngr2 rna, March6 rna, Rundc3a rna, Snhg3 rna, Kpna2 rna, Sox15 rna, BC005537 rna, Hdac10 rna, Pcsk7 rna, Npm3 rna, Pfkl rna, Gabarap rna, Serpina10 rna, Ddx51 rna, Sdk2 rna, Csnk1g2 rna, Pi4ka rna, Rnf115 rna, Sumo3 rna, Gnpat rna, Masp2 rna, Tbrg4 rna, Vamp2 rna, Sdf2l1 rna, Alg9 rna, Cth rna, Parvg rna, Tssk5 rna, Sh3rf1 rna, Zranb2 rna, Sec24c rna, Recql5 rna, Psmd6 rna, Parl rna, Rsl24d1 rna, Rnf5 rna, Mdn1 rna, Rab4b rna, Rexo1 rna, Thumpd3 rna, Atp13a2 rna, Pou2af1 rna, Timm23 rna, Chd3 rna, Tmbim6 rna, Ifrd2 rna, Srsf5 rna, Gnas rna, Smg5 rna, Hnrnpab rna, Mal rna, Pex19 rna, Srpr rna, Rnf4 rna, Olfr1163 rna, Traf2 rna, Bap1 rna, Aspa rna, Shisa5 rna, Acaca rna, Ddx50 rna, Olfr684 rna, Rbx1 rna, Coq6 rna, Dtnb rna, Eif4g1 rna, Morc2a rna, Opn5 rna, Anapc2 rna, Lrrc33 rna, Rabggtb rna, Pdia6 rna, Tcf3 rna, Glt8d1 rna, Wdr61 rna, Inhbb rna, Adnp2 rna, Ilf3 rna, Ubp1 rna, Ranbp3 rna, R3hdm1 rna, Mcm7 rna, Xrn2 rna, Hiat1 rna, Mcm4 rna, Pa2g4 rna, P2rx4 rna, Dand5 rna, Slc29a1 rna, Elovl1 rna, Ccna2 rna, Rbm38 rna, Dtymk rna, Appbp2 rna, ORF61 rna, Mef2d rna, Mkrn1 rna, Tkt rna, Ddx49 rna, Dgkz rna, Amy1 rna, Nat10 rna, Ankzf1 rna, Cabin1 rna, Ptp4a2 rna, Lactb2 rna, Pml rna, Imp3 rna, Polr2d rna, Bst2 rna, Emd rna, 2010204K13Rik rna, D4Wsu53e rna, Lrrc71 rna, Rcl1 rna, Arhgap23 rna, Ahcy rna, Bhlhe40 rna, Cyb5r1 rna, Bag3 rna, Ivns1abp rna, Lphn1 rna, Ak2 rna, Spcs3 rna, Tug1 rna, Nedd8 rna, B4galt1 rna, Pitpnm2 rna, 2410001C21Rik rna, Actc1 rna, Rasal1 rna, Rnf123 rna, TDPOZ1 rna, 1300001I01Rik rna, Xrcc6bp1 rna, Rer1 rna, Cyb5b rna, Pcnp rna, Stmn1 rna, Nup62 rna, Gna11 rna, Ncapd2 rna, Dpp7 rna, Vipas39 rna, Arfgap1 rna, Cd72 rna, Mll2 rna, Klhdc2 rna, Mll3 rna, Rmnd1 rna, 2810008D09Rik rna, Wdr77 rna, Slc35c2 rna, Tlk2 rna, Pdcd6 rna, Irf3 rna, Rgl2 rna, Rrnad1 rna, Clk1 rna, BC005624 rna, Zcchc17 rna, Fermt3 rna, Dync1li1 rna, Ing4 rna, Ace rna, Mettl22 rna, Tef rna, Dnaja3 rna, Pafah1b3 rna, Pdcd11 rna, Atp2a1 rna, Sall1 rna, Ctsa rna, Atg4d rna, Rbm6 rna, Slc25a12 rna, Psmb7 rna, Dctn2 rna, Ino80 rna, Chtop rna, Fbxl3 rna, Bmi1 rna, Csnk1d rna, Arl1 rna, Clcn4-2 rna, Tuba3a rna, Oxct1 rna, Trim25 rna, Tbc1d23 rna, Pnp rna, Mbtd1 rna, Trim11 rna, Akt3 rna, Kif1c rna, Prpsap1 rna, Smap2 rna, Larp1 rna, Olfr456 rna, Supt4h1 rna, Spata2 rna, Uhrf1bp1l rna, Sae1 rna). rna immunoprecipitation, B cell, spleen, PMID 23553835
Mapk8ip2 interacts with App (physical association). coimmunoprecipitation, epithelial cell, embryonic kidney cell line, PMID 12893827
Mapk8ip2 interacts with Klc1 (physical association). affinity chromatography technology, PMID 15767678; anti tag coimmunoprecipitation, epithelial cell, embryonic kidney cell line, PMID 12893827